MYO3B (myosin IIIB)
Signalling relations curated in SPIKE. Organism: Homo sapiens.

Member of: Myo (family)
Interacts with: GRB2 (Y2H) [PMID 17145710]